EC 2.7.10.2: non-specific protein-tyrosine kinase (BRENDA) (part 18 of 31)

Source tissue (continued):
- heart (expression at low level); Gallus gallus [Schmidt 1988]
- heart (faintly); Mus musculus [Mano 1990]
- heart (weak activity); Homo sapiens [Andre 1993]
- heart ventricle; Rattus norvegicus [Gao 2004]
- HEK-293 cell; Homo sapiens [Li 2008, Reuven 2015]
- HEK-293T cell; Homo sapiens [Agrawal 2008, Amanchy 2008, Jedidi 2009, Reuven 2015]
- HEL cell; Homo sapiens [Jedidi 2009]
- HEL92.1.7 cell; Homo sapiens [Wang 2009]
- HeLa cell; Homo sapiens [Hu 2007, Ikeda 2008, Sandilands 2008]
- hematopoietic cell; Homo sapiens, Mus musculus [Sicheri 1997, Zhang 1997, King 1990, Mano 1993, Yi 1991, Yamada 1993, Cance 1994, Cance 1993, Fluck 1995, Turner 1995, Lai 1995, Mahabeleshwar 2003b]
- hematopoietic cell (Blk, Fgr, Hck, Lck, and Lyn, primarily, Src, Fyn, Yes); Homo sapiens [Roskoski 2004]
- hematopoietic cell (JAK3 is expressed at very low levels in immature hematopoietic cells, expression is dramatically up-regulated during terminal differentiation of these cells); Mus musculus [Rane 1994]
- hematopoietic cell (expression is prominent in the lymphoid and myeloid lineages of hemopoiesis. Expression in granulocytic and monocytic leukemia cells increases after the cells have been induced to differentiate); Homo sapiens [Quintrell 1987]
- hematopoietic cell (hematopoietic and epithelial cancer cells); Homo sapiens [Lai 1995]
- hematopoietic cell (hemopoietic cell line FDC-P1); Mus musculus [Wilks 1989b]
- hematopoietic cell (primarily expressed in hematopoietic cells, particularly granulocytes); Homo sapiens [Ziegler 1987]
- HEP-3B cell; Homo sapiens [Reuven 2015]
- Hep-G2 cell; Homo sapiens [Backlund 2005, Monroe 2009, Reuven 2015]
- hepatoma cell; Mus musculus, Oncorhynchus mykiss, Homo sapiens [Mano 1990, Burlando 2003, Backlund 2005]
- hepatoma cell (HCC cell); Homo sapiens [Sun 2008]
- hepatoma cell line (PLC cell); Homo sapiens [Sun 2008]
- hindbrain; Mus musculus [Gilardi-Hebenstreit 1992]
- hippocampus; Rattus norvegicus, Mus musculus [Kuo 1994, Pereira 2007]
- HL-1 cell (HL-1 cardiomyocyte); Mus musculus [Li 2008]
- HL-60 cell (macrophage-like differentiated); Homo sapiens [Shi 2006]
- HL-60 cell (promyelotic leukemia cell line); Homo sapiens [Calvert-Evers 2003]
- HT-1080 cell (metastatic fibrosarcoma cell line); Homo sapiens [Janji 2000]
- HT-144 cell (metastatic human melanoma cell line); Homo sapiens [Janji 2000]
- HT-29 cell; Homo sapiens [Gianni 2008, Sancier 2011]
- INA-6 cell; Homo sapiens [Burger 2009, Li 2010a]
- intestine; Rattus norvegicus [Takahashi 1994]
- intestine (faintly expressed); Gallus gallus [Ohashi 1994]
- intestine (intestinal crypt cells); Mus musculus [Vasioukhin 1995]
- J.CaM1.6 cell; Homo sapiens [Szigligeti 2006]
- JURKAT cell; Homo sapiens [Clark 2005, Brdicka 2005, Hantschel 2007]
- JURKAT cell (JURKAT T cell); Homo sapiens [Huang 2008]
- K-562 cell; Homo sapiens [Hantschel 2007, Jedidi 2009]
- keratinocyte; Mus musculus [Kawachi 1997]
- keratinocyte (Srm, Src, Fyn, Yes); Homo sapiens [Roskoski 2004]
- kidney; Mus musculus, Homo sapiens, Rattus norvegicus [Merkel 1999, Cance 1994, Takahashi 1994, Choi 1993, Angelucci 2007, Liang 2009]
- kidney (embryonic cell line 293); Homo sapiens [Cao 1996]
- kidney (expression at low level); Gallus gallus [Schmidt 1988]
- kidney (faintly expressed); Mus musculus, Gallus gallus [Mano 1990, Ohashi 1994]
- leukemia cell (K-562 leukemia cells); Homo sapiens [Partanen 1990]
- leukemia cell (K562 human leukemia cell line); Homo sapiens [Partanen 1991]
- leukemia cell (basophilic leukemia cell line KU812); Homo sapiens [Yagi 1994]
- leukocyte; Homo sapiens, Rattus norvegicus [Ulanova 2007]
- leukocyte (peripheral blood leukocytes); Homo sapiens [Saltzman 1998]
- liver; Mus musculus, Homo sapiens [Merkel 1999, Cance 1994]
- liver (faintly expressed); Gallus gallus [Ohashi 1994]
- liver (fetal); Mus musculus [Gurniak 1996]
- liver (preferentially expressed); Mus musculus [Mano 1990]
- liver fetal; Homo sapiens [Mark 1986]
- lung; Homo sapiens, Gallus gallus, Rattus norvegicus [Holtrich 1991, Sakano 1994, Sudol 1993, Takahashi 1994, Tsuchida 1993a, He 1993, Ohashi 1994]
- lymphoblast (IM-9 lymphoblast); Homo sapiens [Peters 1990]
- lymphocyte; Mus musculus, Homo sapiens [Marth 1985, Dymecki 1990, Chow 1994, Islam 1995, Kasprzycka 2006, Wallace 2006]
- lymphocyte (B-lymphocytes); Homo sapiens [Drebin 1995]
- lymphocyte (expression in T lymphocytes but not in B lymphocytes); Gallus gallus [Chow 1992]
- lymphoid cell (Frk, Src, Fyn, Yes); Homo sapiens [Roskoski 2004]
- lymphoma cell (altered expression in human lymphocyte tumor cell lines may contribute to their transformed phenotype); Homo sapiens [Whitney 1993]
- macrophage; Mus musculus, Homo sapiens, Rattus norvegicus [Holtzman 1987, Okutani 2006, Shi 2006, Ulanova 2007, Palmer 2008, Lee 2009a]
- macrophage (from bone marrow); Mus musculus [Gevrey 2005]
- macrophage (peritoneal and alveolar); Rattus norvegicus [Ulanova 2007]
- macrophage (peritoneal and splenic, and bone-marrow macrophages); Mus musculus [Schmidt 2006]
- mammary gland; Homo sapiens [Ruschel 2004]
- marrow cell; Homo sapiens [Gnemmi 2007]
- mast cell; Mus musculus, Homo sapiens, Rattus norvegicus [Yamada 1993, Ulanova 2007]
- MCF-10A cell (breast epithelial cell line); Homo sapiens [Ruschel 2004]
- MCF-7 cell; Homo sapiens [Sirvent 2007, Yu 2008]
- MCF-7 cell (breast cancer cell line); Homo sapiens [Mahabeleshwar 2003b]
- MCF-7 cell (low invasive breast cancer cell); Homo sapiens [Mahabeleshwar 2003a]
- MDA-MB-231 cell (high invasive breast cancer cell); Homo sapiens [Mahabeleshwar 2003a]
- MDA-MB-435 cell; Homo sapiens [Lin 2008b]
- MDA-MB-468 cell (breast cancer cell line); Homo sapiens [Ruschel 2004]
- megakaryocyte; Rattus norvegicus [Okano 1991]
- melanocyte; Homo sapiens [Lee 1993]
- melanocyte (derived from the neural crest); Homo sapiens [Wilks 1991]
- melanoma cell (elevated levels of malignant cells); Xiphophorus hellerii [Hannig 1991]
- mesangial cell; Rattus norvegicus [Takahashi 1994]
- mesenchyme; Mus musculus [Lawler 1994]
- mesenchyme (mesenchymal cells located adjacent to the mullerian ducts of males and females at day 15 of embryonic development); Rattus norvegicus [Baarends 1994]
- MHCC97-L cell (human HCC cell line); Homo sapiens [Sun 2008]
- microglia (spinal microglia); Mus musculus, Rattus norvegicus [Tsuda 2008]
- MM1-S cell; Homo sapiens [Li 2010a]
- monocyte; Mus musculus, Homo sapiens, Rattus norvegicus [Gevrey 2005, Okutani 2006, Nguyen 2006, Doyle 2007, Palmer 2008]
- monocyte (bone marrow-derived); Mus musculus [Yi 1991]
- monocyte (bone marrow-derived monocytic cells); Mus musculus [Yi 1989]
- monocyte (monocyte tumor cell lines); Mus musculus [King 1990]
- monocyte (primary); Homo sapiens [Shi 2006]
- mononuclear cell; Homo sapiens [Toubiana 2015]
- muscle (skeletal); Rattus norvegicus [Leibovitch 1990]
- muscle (skeletal muscle); Homo sapiens [Saltzman 1998]
- muscle (vascular smooth muscle cells); Rattus norvegicus [Li 2010b]
- myeloid cell line; Mus musculus [Sangrar 2004]
- myeloma cell; Mus musculus, Homo sapiens [Rechavi 1982, Burger 2009, Li 2010a]
- myocyte (atrial); Homo sapiens [Du 2004]
- myocyte (left ventricular); Oryctolagus cuniculus [Browe 2003]
- myocyte (ventricular); Rattus norvegicus [Gao 2004]
- myocyte (ventricular, primary); Oryctolagus cuniculus [Ren 2005]
- NAMALWA cell; Homo sapiens [Hantschel 2007]
- natural killer cell; Homo sapiens [Chan 1992, Kawamura 1994, Gibson 1993]
- NCI-H1299 cell; Homo sapiens [Lin 2008b]
- NCI-H929 cell; Homo sapiens [Li 2010a]
- nerve (cranial nerve); Xenopus laevis [Hens 1995]
- nervous system; Homo sapiens [Stephens 1992]
- neuroblastoma cell; Homo sapiens [Monroe 2009]
- neuron; Rattus norvegicus, Mus musculus, Homo sapiens [Kuo 1994, Burgaya 1997, Burgaya 1996, Gnemmi 2007, Pereira 2007, Tsuda 2008]
- neuron (Purkinje neuron); Rattus norvegicus [Tsuruno 2008]
- neuron (axons and dendrites); Homo sapiens [Beacham 2007]
- neuron (major pelvic ganglion neuron); Rattus norvegicus [Kim 2011]
- neuron (primary cortical neuron culture); Rattus norvegicus [Pereira 2007]
- neuron (primary culture of hippocampal neuron); Mus musculus [Kim 2013]
- neuron (primary embryonic, cortical neuron cultures); Mus musculus [Arnaud 2003]
- neutrophil; Mus musculus, Homo sapiens, Rattus norvegicus [Okutani 2006]
- neutrophil primary; Mus musculus [Zarbock 2007]
- NIH-3T3 cell; Mus musculus [Jelacic 2008]
- oocyte; Xenopus laevis [Steele 1990]
- oocyte (gene is found in the maternal RNA pool of the oocyte); Xenopus laevis [Steele 1989b, Steele 1985]

References:
[Saltzman 1998] Saltzman, A.; Stone, M.; Franks, C.; Searfoss, G.; Munro, R.; Jaye, M.; Ivashchenko, Y. Cloning and characterization of human Jak-2 kinase: high mRNA expression in immune cells and muscle tissue (1998), Biochem. Biophys. Res. Commun., 246, 627-633.
[Marth 1985] Marth, J.D.; Peet, R.; Krebs, E.G.; Perlmutter, R.M. A lymphocyte-specific protein-tyrosine kinase gene is rearranged and overexpressed in the murine T cell lymphoma LSTRA (1985), Cell, 43, 393-404.
[Peters 1990] Peters, D.J.; McGrew, B.R.; Perron, D.C.; Liptak, L.M.; Laudano, A.P. In vivo phosphorylation and membrane association of the fyn proto-oncogene product in IM-9 human lymphoblasts (1990), Oncogene, 5, 1313-1319.
[Lee 1993] Lee, S.T.; Strunk, K.M.; Spritz, R.A. A survey of protein tyrosine kinase mRNAs expressed in normal human melanocytes (1993), Oncogene, 8, 3403-3410.
[Holtzman 1987] Holtzman, D.A.; Cook, W.D.; Dunn, A.R. Isolation and sequence of a cDNA corresponding to a src-related gene expressed in murine hemopoietic cells (1987), Proc. Natl. Acad. Sci. USA, 84, 8325-8329.
[Quintrell 1987] Quintrell, N.; Lebo, R.; Varmus, H.; Bishop, J.M.; Pettenati, M.J.; Le Beau, M.M.; Diaz, M.O.; Rowley, J.D. Identification of a human gene (HCK) that encodes a protein-tyrosine kinase and is expressed in hemopoietic cells (1987), Mol. Cell. Biol., 7, 2267-2275.
[Sicheri 1997] Sicheri, F.; Moarefi, I.; Kuriyan, J. Crystal structure of the Src family tyrosine kinase Hck (1997), Nature, 385, 602-609.
[Zhang 1997] Zhang, W.; Smithgall, T.E.; Gmeiner, W.H. Sequential assignment and secondary structure determination for the Src homology 2 domain of hematopoietic cellular kinase (1997), FEBS Lett., 406, 131-135.
[Ziegler 1987] Ziegler, S.F.; Marth, J.D.; Lewis, D.B.; Perlmutter, R.M. Novel protein-tyrosine kinase gene (hck) preferentially expressed in cells of hematopoietic origin (1987), Mol. Cell. Biol., 7, 2276-2285.
[Steele 1989b] Steele, R.E.; Unger, T.F.; Mardis, M.J.; Fero, J.B. The two Xenopus laevis SRC genes are co-expressed and each produces functional pp60src (1989), J. Biol. Chem., 264, 10649-10653.
[Steele 1985] Steele, R.E. Two divergent cellular src genes are expressed in Xenopus laevis (1985), Nucleic Acids Res., 13, 1747-1761.
[Steele 1990] Steele, R.E.; Deng, J.C.; Ghosn, C.R.; Fero, J.B. Structure and expression of fyn genes in Xenopus laevis (1990), Oncogene, 5, 369-376.
[King 1990] King, F.J.; Cole, M.D. Molecular cloning and sequencing of the murine c-fgr gene (1990), Oncogene, 5, 337-344.
[Yi 1989] Yi, T.L.; Willman, C.L. Cloning of the murine c-fgr proto-oncogene cDNA and induction of c-fgr expression by proliferation and activation factors in normal bone marrow-derived monocytic cells (1989), Oncogene, 4, 1081-1087.
[Dymecki 1990] Dymecki, S.M.; Niederhuber, J.E.; Desiderio, S.V. Specific expression of a tyrosine kinase gene, blk, in B lymphoid cells (1990), Science, 247, 332-336.
[Partanen 1990] Partanen, J.; Makela, T.P.; Alitalo, R.; Lehvaslaiho, H.; Alitalo, K. Putative tyrosine kinases expressed in K-562 human leukemia cells (1990), Proc. Natl. Acad. Sci. USA, 87, 8913-8917.
[Wilks 1991] Wilks, A.F.; Harpur, A.G.; Kurban, R.R.; Ralph, S.J.; Zurcher, G.; Ziemiecki, A. Two novel protein-tyrosine kinases, each with a second phosphotransferase-related catalytic domain, define a new class of protein kinase (1991), Mol. Cell. Biol., 11, 2057-2065.
[Mano 1990] Mano, H.; Ishikawa, F.; Nishida, J.; Hirai, H.; Takaku, F. A novel protein-tyrosine kinase, tec, is preferentially expressed in liver (1990), Oncogene, 5, 1781-1786.
[Mano 1993] Mano, H.; Mano, K.; Tang, B.; Koehler, M.; Yi, T.; Gilbert, D.J.; Jenkins, N.A.; Copeland, N.G.; Ihle, J.N. Expression of a novel form of Tec kinase in hematopoietic cells and mapping of the gene to chromosome 5 near Kit (1993), Oncogene, 8, 417-424.
[Merkel 1999] Merkel, A.L.; Atmosukarto, II; Stevens, K.; Rathjen, P.D.; Booker, G.W. Splice variants of the mouse Tec gene are differentially expressed in vivo (1999), Cytogenet. Cell Genet., 84, 132-139.
[Yi 1991] Yi, T.L.; Bolen, J.B.; Ihle, J.N. Hematopoietic cells express two forms of lyn kinase differing by 21 amino acids in the amino terminus (1991), Mol. Cell. Biol., 11, 2391-2398.
[Hannig 1991] Hannig, G.; Ottilie, S.; Schartl, M. Conservation of structure and expression of the c-yes and fyn genes in lower vertebrates (1991), Oncogene, 6, 361-369.
[Yamada 1993] Yamada, N.; Kawakami, Y.; Kimura, H.; Fukamachi, H.; Baier, G.; Altman, A.; Kato, T.; Inagaki, Y.; Kawakami, T. Structure and expression of novel protein-tyrosine kinases, Emb and Emt, in hematopoietic cells (1993), Biochem. Biophys. Res. Commun., 192, 231-240.
[Holtrich 1991] Holtrich, U.; Brauninger, A.; Strebhardt, K.; Rubsamen-Waigmann, H. Two additional protein-tyrosine kinases expressed in human lung: fourth member of the fibroblast growth factor receptor family and an intracellular protein-tyrosine kinase (1991), Proc. Natl. Acad. Sci. USA, 88, 10411-10415.
[Partanen 1991] Partanen, J.; Armstrong, E.; Bergman, M.; Makela, T.P.; Hirvonen, H.; Huebner, K.; Alitalo, K. Cyl encodes a putative cytoplasmic tyrosine kinase lacking the conserved tyrosine autophosphorylation site (Y416src) (1991), Oncogene, 6, 2013-2018.
[Gilardi-Hebenstreit 1992] Gilardi-Hebenstreit, P.; Nieto, M.A.; Frain, M.; Mattei, M.G.; Chestier, A.; Wilkinson, D.G.; Charnay, P. An Eph-related receptor protein tyrosine kinase gene segmentally expressed in the developing mouse hindbrain (1992), Oncogene, 7, 2499-2506.
[Chow 1994] Chow, L.M.; Jarvis, C.; Hu, Q.; Nye, S.H.; Gervais, F.G.; Veillette, A.; Matis, L.A. Ntk: a Csk-related protein-tyrosine kinase expressed in brain and T lymphocytes (1994), Proc. Natl. Acad. Sci. USA, 91, 4975-4979.
[Kuo 1994] Kuo, S.S.; Moran, P.; Gripp, J.; Armanini, M.; Phillips, H.S.; Goddard, A.; Caras, I.W. Identification and characterization of Batk, a predominantly brain-specific non-receptor protein tyrosine kinase related to Csk (1994), J. Neurosci. Res., 38, 705-715.
[Sakano 1994] Sakano, S.; Iwama, A.; Inazawa, J.; Ariyama, T.; Ohno, M.; Suda, T. Molecular cloning of a novel non-receptor tyrosine kinase, HYL (hematopoietic consensus tyrosine-lacking kinase) (1994), Oncogene, 9, 1155-1161.
[Chow 1992] Chow, L.M.; Ratcliffe, M.J.; Veillette, A. Tkl is the avian homolog of the mammalian lck tyrosine protein kinase gene (1992), Mol. Cell. Biol., 12, 1226-1233.
[Cance 1994] Cance, W.G.; Craven, R.J.; Bergman, M.; Xu, L.; Alitalo, K.; Liu, E.T. Rak, a novel nuclear tyrosine kinase expressed in epithelial cells (1994), Cell Growth Differ., 5, 1347-1355.
[Cance 1993] Cance, W.G.; Craven, R.J.; Weiner, T.M.; Liu, E.T. Novel protein kinases expressed in human breast cancer (1993), Int. J. Cancer, 54, 571-577.
[Chan 1992] Chan, A.C.; Iwashima, M.; Turck, C.W.; Weiss, A. ZAP-70: a 70 kd protein-tyrosine kinase that associates with the TCR zeta chain (1992), Cell, 71, 649-662.
[Yagi 1994] Yagi, S.; Suzuki, K.; Hasegawa, A.; Okumura, K.; Ra, C. Cloning of the cDNA for the deleted syk kinase homologous to ZAP-70 from human basophilic leukemia cell line (KU812) (1994), Biochem. Biophys. Res. Commun., 200, 28-34.
[Fluck 1995] Fluck, M.; Zurcher, G.; Andres, A.C.; Ziemiecki, A. Molecular characterization of the murine syk protein tyrosine kinase cDNA, transcripts and protein (1995), Biochem. Biophys. Res. Commun., 213, 273-281.
[Turner 1995] Turner, M.; Mee, P.J.; Costello, P.S.; Williams, O.; Price, A.A.; Duddy, L.P.; Furlong, M.T.; Geahlen, R.L.; Tybulewicz, V.L. Perinatal lethality and blocked B-cell development in mice lacking the tyrosine kinase Syk (1995), Nature, 378, 298-302.
[Okano 1991] Okano, Y.; Sugimoto, Y.; Fukuoka, M.; Matsui, A.; Nagata, K.; Nozawa, Y. Identification of rat cDNA encoding hck tyrosine kinase from megakaryocytes (1991), Biochem. Biophys. Res. Commun., 181, 1137-1144.
[Drebin 1995] Drebin, J.A.; Hartzell, S.W.; Griffin, C.; Campbell, M.J.; Niederhuber, J.E. Molecular cloning and chromosomal localization of the human homologue of a B-lymphocyte specific protein tyrosine kinase (blk) (1995), Oncogene, 10, 477-486.
[Islam 1995] Islam, K.B.; Rabbani, H.; Larsson, C.; Sanders, R.; Smith, C.I. Molecular cloning, characterization, and chromosomal localization of a human lymphoid tyrosine kinase related to murine Blk (1995), J. Immunol., 154, 1265-1272.
[Wilks 1989b] Wilks, A.F. Two putative protein-tyrosine kinases identified by application of the polymerase chain reaction (1989), Proc. Natl. Acad. Sci. USA, 86, 1603-1607.
[Kawamura 1994] Kawamura, M.; McVicar, D.W.; Johnston, J.A.; Blake, T.B.; Chen, Y.Q.; Lal, B.K.; Lloyd, A.R.; Kelvin, D.J.; Staples, J.E.; Ortaldo, J.R.; et al. Molecular cloning of L-JAK, a Janus family protein-tyrosine kinase expressed in natural killer cells and activated leukocytes (1994), Proc. Natl. Acad. Sci. USA, 91, 6374-6378.
[Lai 1995] Lai, K.S.; Jin, Y.; Graham, D.K.; Witthuhn, B.A.; Ihle, J.N.; Liu, E.T. A kinase-deficient splice variant of the human JAK3 is expressed in hematopoietic and epithelial cancer cells (1995), J. Biol. Chem., 270, 25028-25036.
[Sudol 1993] Sudol, M.; Greulich, H.; Newman, L.; Sarkar, A.; Sukegawa, J.; Yamamoto, T. A novel Yes-related kinase, Yrk, is expressed at elevated levels in neural and hematopoietic tissues (1993), Oncogene, 8, 823-831.
[Gibson 1993] Gibson, S.; Leung, B.; Squire, J.A.; Hill, M.; Arima, N.; Goss, P.; Hogg, D.; Mills, G.B. Identification, cloning, and characterization of a novel human T-cell-specific tyrosine kinase located at the hematopoietin complex on chromosome 5q (1993), Blood, 82, 1561-1572.
[Gurniak 1996] Gurniak, C.B.; Berg, L.J. Murine JAK3 is preferentially expressed in hematopoietic tissues and lymphocyte precursor cells (1996), Blood, 87, 3151-3160.
[Rane 1994] Rane, S.G.; Reddy, E.P. JAK3: a novel JAK kinase associated with terminal differentiation of hematopoietic cells (1994), Oncogene, 9, 2415-2423.
[Kawachi 1997] Kawachi, Y.; Nakauchi, H.; Otsuka, F. Isolation of a cDNA encoding a tyrosine kinase expressed in murine skin (1997), Exp. Dermatol., 6, 140-146.
[Takahashi 1994] Takahashi, T.; Shirasawa, T. Molecular cloning of rat JAK3, a novel member of the JAK family of protein tyrosine kinases (1994), FEBS Lett., 342, 124-128.
[Vasioukhin 1995] Vasioukhin, V.; Serfas, M.S.; Siyanova, E.Y.; Polonskaia, M.; Costigan, V.J.; Liu, B.; Thomason, A.; Tyner, A.L. A novel intracellular epithelial cell tyrosine kinase is expressed in the skin and gastrointestinal tract (1995), Oncogene, 10, 349-357.
[Burgaya 1997] Burgaya, F.; Toutant, M.; Studler, J.M.; Costa, A.; Le Bert, M.; Gelman, M.; Girault, J.A. Alternatively spliced focal adhesion kinase in rat brain with increased autophosphorylation activity (1997), J. Biol. Chem., 272, 28720-28725.
[Burgaya 1996] Burgaya, F.; Girault, J.A. Cloning of focal adhesion kinase, pp125FAK, from rat brain reveals multiple transcripts with different patterns of expression (1996), Brain Res. Mol. Brain Res., 37, 63-73.
[Hens 1995] Hens, M.D.; DeSimone, D.W. Molecular analysis and developmental expression of the focal adhesion kinase pp125FAK in Xenopus laevis (1995), Dev. Biol., 170, 274-288.
[Whitney 1993] Whitney, G.S.; Chan, P.Y.; Blake, J.; Cosand, W.L.; Neubauer, M.G.; Aruffo, A.; Kanner, S.B. Human T and B lymphocytes express a structurally conserved focal adhesion kinase, pp125FAK (1993), DNA Cell Biol., 12, 823-830.
[Andre 1993] Andre, E.; Becker-Andre, M. Expression of an N-terminally truncated form of human focal adhesion kinase in brain (1993), Biochem. Biophys. Res. Commun., 190, 140-147.
[Lawler 1994] Lawler, S.; Candia, A.F.; Ebner, R.; Shum, L.; Lopez, A.R.; Moses, H.L.; Wright, C.V.; Derynck, R. The murine type II TGF-beta receptor has a coincident embryonic expression and binding preference for TGF-beta 1 (1994), Development, 120, 165-175.
[Baarends 1994] Baarends, W.M.; van Helmond, M.J.; Post, M.; van der Schoot, P.J.; Hoogerbrugge, J.W.; de Winter, J.P.; Uilenbroek, J.T.; Karels, B.; Wilming, L.G.; Meijers, J.H.; et al. A novel member of the transmembrane serine/threonine kinase receptor family is specifically expressed in the gonads and in mesenchymal cells adjacent to the mullerian duct (1994), Development, 120, 189-197.
[Tsuchida 1993a] Tsuchida, K.; Lewis, K.A.; Mathews, L.S.; Vale, W.W. Molecular characterization of rat transforming growth factor-beta type II receptor (1993), Biochem. Biophys. Res. Commun., 191, 790-795.
[He 1993] He, W.W.; Gustafson, M.L.; Hirobe, S.; Donahoe, P.K. Developmental expression of four novel serine/threonine kinase receptors homologous to the activin/transforming growth factor-beta type II receptor family (1993), Dev. Dyn., 196, 133-142.
[Choi 1993] Choi, M.E.; Kim, E.G.; Huang, Q.; Ballermann, B.J. Rat mesangial cell hypertrophy in response to transforming growth factor-beta 1 (1993), Kidney Int., 44, 948-958.
[Leibovitch 1990] Leibovitch, S.A.; Lenormand, J.L.; Leibovitch, M.P.; Guiller, M.; Mallard, L.; Harel, J. Rat myogenic c-mos cDNA: cloning sequence analysis and regulation during muscle development (1990), Oncogene, 5, 1149-1157.
[Schmidt 1988] Schmidt, M.; Oskarsson, M.K.; Dunn, J.K.; Blair, D.G.; Hughes, S.; Propst, F.; Vande Woude, G.F. Chicken homolog of the mos proto-oncogene (1988), Mol. Cell. Biol., 8, 923-929.
[Rechavi 1982] Rechavi, G.; Givol, D.; Canaani, E. Activation of a cellular oncogene by DNA rearrangement: possible involvement of an IS-like element (1982), Nature, 300, 607-611.
[Janji 2000] Janji, B.; Melchior, C.; Vallar, L.; Kieffer, N. Cloning of an isoform of integrin-linked kinase (ILK) that is upregulated in HT-144 melanoma cells following TGF-beta1 stimulation (2000), Oncogene, 19, 3069-3077.
[Cao 1996] Cao, Z.; Henzel, W.J.; Gao, X. IRAK: a kinase associated with the interleukin-1 receptor (1996), Science, 271, 1128-1131.
[Ohashi 1994] Ohashi, K.; Toshima, J.; Tajinda, K.; Nakamura, T.; Mizuno, K. Molecular cloning of a chicken lung cDNA encoding a novel protein kinase with N-terminal two LIM/double zinc finger motifs (1994), J. Biochem., 116, 636-642.
[Mark 1986] Mark, G.E.; Seeley, T.W.; Shows, T.B.; Mountz, J.D. Pks, a raf-related sequence in humans (1986), Proc. Natl. Acad. Sci. USA, 83, 6312-6316.
[Stephens 1992] Stephens, R.M.; Sithanandam, G.; Copeland, T.D.; Kaplan, D.R.; Rapp, U.R.; Morrison, D.K. 95-Kilodalton B-Raf serine/threonine kinase: identification of the protein and its major autophosphorylation site (1992), Mol. Cell. Biol., 12, 3733-3742.
[Ren 2005] Ren, Z.; Baumgarten, C.M. Antagonistic regulation of swelling-activated Cl- current in rabbit ventricle by Src and EGFR protein tyrosine kinases (2005), Am. J. Physiol., 288, H2628-2636.
[Roskoski 2004] Roskoski, R.Jr. Src protein-tyrosine kinase structure and regulation (2004), Biochem. Biophys. Res. Commun., 324, 1155-1164.
[Burlando 2003] Burlando, B.; Magnelli, V.; Panfoli, I.; Berti, E.; Viarengo, A. Ligand-independent tyrosine kinase signalling in RTH 149 trout hepatoma cells: comparison among heavy metals and pro-oxidants (2003), Cell. Physiol. Biochem., 13, 147-154.
[Ruschel 2004] Ruschel, A.; Ullrich, A. Protein tyrosine kinase Syk modulates EGFR signalling in human mammary epithelial cells (2004), Cell. Signal., 16, 1249-1261.
[Gao 2004] Gao, Z.; Lau, C.P.; Wong, T.M.; Li, G.R. Protein tyrosine kinase-dependent modulation of voltage-dependent potassium channels by genistein in rat cardiac ventricular myocytes (2004), Cell. Signal., 16, 333-341.
[Backlund 2005] Backlund, M.; Ingelman-Sundberg, M. Regulation of aryl hydrocarbon receptor signal transduction by protein tyrosine kinases (2005), Cell. Signal., 17, 39-48.
[Clark 2005] Clark, D.D.; Peterson, B.R. Fluorescence-based cloning of a protein tyrosine kinase with a yeast tribrid system (2005), ChemBioChem, 6, 1442-1448.
[Sangrar 2004] Sangrar, W.; Gao, Y.; Bates, B.; Zirngibl, R.; Greer, P.A. Activated Fps/Fes tyrosine kinase regulates erythroid differentiation and survival (2004), Exp. Hematol., 32, 935-945.
[Mahabeleshwar 2003a] Mahabeleshwar, G.H.; Kundu, G.C. Tyrosine kinase p56lck regulates cell motility and nuclear factor kappaB-mediated secretion of urokinase type plasminogen activator through tyrosine phosphorylation of IkappaBalpha following hypoxia/reoxygenation (2003), J. Biol. Chem., 278, 52598-52612.
[Mahabeleshwar 2003b] Mahabeleshwar, G.H.; Kundu, G.C. Syk, a protein-tyrosine kinase, suppresses the cell motility and nuclear factor kappa B-mediated secretion of urokinase type plasminogen activator by inhibiting the phosphatidylinositol 3'-kinase activity in breast cancer cells (2003), J. Biol. Chem., 278, 6209-6221.
[Browe 2003] Browe, D.M.; Baumgarten, C.M. Stretch of beta 1 integrin activates an outwardly rectifying chloride current via FAK and Src in rabbit ventricular myocytes (2003), J. Gen. Physiol., 122, 689-702.
[Du 2004] Du, X.L.; Gao, Z.; Lau, C.P.; Chiu, S.W.; Tse, H.F.; Baumgarten, C.M.; Li, G.R. Differential effects of tyrosine kinase inhibitors on volume-sensitive chloride current in human atrial myocytes: evidence for dual regulation by Src and EGFR kinases (2004), J. Gen. Physiol., 123, 427-439.
[Gevrey 2005] Gevrey, J.C.; Isaac, B.M.; Cox, D. Syk is required for monocyte/macrophage chemotaxis to CX3CL1 (Fractalkine) (2005), J. Immunol., 175, 3737-3745.
[Calvert-Evers 2003] Calvert-Evers, J.L.; Hammond, K.D. Temporal variations in protein tyrosine kinase activity in leukaemic cells: response to all-trans retinoic acid (2003), Mol. Cell. Biochem., 245, 23-30.
[Arnaud 2003] Arnaud, L.; Ballif, B.A.; Cooper, J.A. Regulation of protein tyrosine kinase signaling by substrate degradation during brain development (2003), Mol. Cell. Biol., 23, 9293-9302.
[Brdicka 2005] Brdicka, T.; Kadlecek, T.A.; Roose, J.P.; Pastuszak, A.W.; Weiss, A. Intramolecular regulatory switch in ZAP-70: analogy with receptor tyrosine kinases (2005), Mol. Cell. Biol., 25, 4924-4933.
[Gnemmi 2007] Gnemmi, I.; Scotti, C.; Cappelletti, D.; Canonico, P.L.; Condorelli, F.; Rosano, C. Expression, purification and preliminary crystallographic studies on the catalytic region of the nonreceptor tyrosine kinase Fes (2007), Acta Crystallogr. Sect. F, 63, 18-20.
[Kasprzycka 2006] Kasprzycka, M.; Majewski, M.; Wang, Z.J.; Ptasznik, A.; Wysocka, M.; Zhang, Q.; Marzec, M.; Gimotty, P.; Crompton, M.R.; Wasik, M.A. Expression and oncogenic role of Brk (PTK6/Sik) protein tyrosine kinase in lymphocytes (2006), Am. J. Pathol., 168, 1631-1641.
[Okutani 2006] Okutani, D.; Lodyga, M.; Han, B.; Liu, M. Src protein tyrosine kinase family and acute inflammatory responses (2006), Am. J. Physiol. Lung Cell Mol. Physiol., 291, L129-L141.
[Shi 2006] Shi, Y.; Tohyama, Y.; Kadono, T.; He, J.; Shahjahan Miah, S.M.; Hazama, R.; Tanaka, C.; Tohyama, K.; Yamamura, H. Protein-tyrosine kinase Syk is required for pathogen engulfment in complement-mediated phagocytosis (2006), Blood, 107, 4554-4562.
[Wallace 2006] Wallace, T.A.; Sayeski, P.P. Jak2 tyrosine kinase: a mediator of both housekeeping and ligand-dependent gene expression? (2006), Cell Biochem. Biophys., 44, 213-222.
[Hu 2007] Hu, X.; Dang, Y.; Tenney, K.; Crews, P.; Tsai, C.W.; Sixt, K.M.; Cole, P.A.; Liu, J.O. Regulation of c-Src nonreceptor tyrosine kinase activity by bengamide A through inhibition of methionine aminopeptidases (2007), Chem. Biol., 14, 764-774.
[Angelucci 2007] Angelucci, A.; Bologna, M. Targeting vascular cell migration as a strategy for blocking angiogenesis: the central role of focal adhesion protein tyrosine kinase family (2007), Curr. Pharm. Des., 13, 2129-2145.
[Zarbock 2007] Zarbock, A.; Lowell, C.A.; Ley, K. Spleen tyrosine kinase Syk is necessary for E-selectin-induced alpha(L)beta(2) integrin-mediated rolling on intercellular adhesion molecule-1 (2007), Immunity, 26, 773-783.
[Nguyen 2006] Nguyen, J.; Gogusev, J.; Knapnougel, P.; Bauvois, B. Protein tyrosine kinase and p38 MAP kinase pathways are involved in stimulation of matrix metalloproteinase-9 by TNF-alpha in human monocytes (2006), Immunol. Lett., 106, 34-41.
[Doyle 2007] Doyle, S.L.; Jefferies, C.A.; Feighery, C.; Oneill, L.A. Signaling by Toll-like receptors -8 and -9 requires Brutons tyrosine kinase (2007), J. Biol. Chem., 282, 36953-36960.
[Ulanova 2007] Ulanova, M.; Asfaha, S.; Stenton, G.; Lint, A.; Gilbertson, D.; Schreiber, A.; Befus, D. Involvement of Syk protein tyrosine kinase in LPS-induced responses in macrophages (2007), J. Endotoxin Res., 13, 117-125.
[Schmidt 2006] Schmidt, N.W.; Thieu, V.T.; Mann, B.A.; Ahyi, A.N.; Kaplan, M.H. Brutons tyrosine kinase is required for TLR-induced IL-10 production (2006), J. Immunol., 177, 7203-7210.
[Beacham 2007] Beacham, D.; Ahn, M.; Catterall, W.A.; Scheuer, T. Sites and molecular mechanisms of modulation of Na(V)1.2 channels by Fyn tyrosine kinase (2007), J. Neurosci., 27, 11543-11551.
[Pereira 2007] Pereira, D.B.; Chao, M.V. The tyrosine kinase Fyn determines the localization of TrkB receptors in lipid rafts (2007), J. Neurosci., 27, 4859-4869.
[Szigligeti 2006] Szigligeti, P.; Neumeier, L.; Duke, E.; Chougnet, C.; Takimoto, K.; Lee, S.M.; Filipovich, A.H.; Conforti, L. Signalling during hypoxia in human T lymphocytes - critical role of the src protein tyrosine kinase p56Lck in the O2 sensitivity of Kv1.3 channels (2006), J. Physiol., 573, 357-370.
[Sirvent 2007] Sirvent, A.; Boureux, A.; Simon, V.; Leroy, C.; Roche, S. The tyrosine kinase Abl is required for Src-transforming activity in mouse fibroblasts and human breast cancer cells (2007), Oncogene, 26, 7313-7323.
[Hantschel 2007] Hantschel, O.; Rix, U.; Schmidt, U.; Buerckstuemmer, T.; Kneidinger, M.; Schuetze, G.; Colinge, J.; Bennett, K.L.; Ellmeier, W.; Valent, P.; Superti-Furga, G. The Btk tyrosine kinase is a major target of the Bcr-Abl inhibitor dasatinib (2007), Proc. Natl. Acad. Sci. USA, 104, 13283-13288.
[Yu 2008] Yu, J.H.; Wang, H.J.; Li, X.R.; Tashiro, S.; Onodera, S.; Ikejima, T. Protein tyrosine kinase, JNK, and ERK involvement in pseudolaric acid B-induced apoptosis of human breast cancer MCF-7 cells (2008), Acta Pharmacol. Sin., 29, 1069-1076.
[Li 2008] Li, C.H.; Zhang, Q.; Teng, B.; Mustafa, S.J.; Huang, J.Y.; Yu, H.G. Src tyrosine kinase alters gating of hyperpolarization-activated HCN4 pacemaker channel through Tyr531 (2008), Am. J. Physiol. Cell Physiol., 294, C355-C362.
[Palmer 2008] Palmer, C.D.; Mutch, B.E.; Workman, S.; McDaid, J.P.; Horwood, N.J.; Foxwell, B.M. Bmx tyrosine kinase regulates TLR4-induced IL-6 production in human macrophages independently of p38 MAPK and NFkappaB activity (2008), Blood, 111, 1781-1788.
[Huang 2008] Huang, Y.; Comiskey, E.O.; Dupree, R.S.; Li, S.; Koleske, A.J.; Burkhardt, J.K. The c-Abl tyrosine kinase regulates actin remodeling at the immune synapse (2008), Blood, 112, 111-119.
[Sun 2008] Sun, C.K.; Man, K.; Ng, K.T.; Ho, J.W.; Lim, Z.X.; Cheng, Q.; Lo, C.M.; Poon, R.T.; Fan, S.T. Proline-rich tyrosine kinase 2 (Pyk2) promotes proliferation and invasiveness of hepatocellular carcinoma cells through c-Src/ERK activation (2008), Carcinogenesis, 29, 2096-2105.
[Ikeda 2008] Ikeda, K.; Nakayama, Y.; Togashi, Y.; Obata, Y.; Kuga, T.; Kasahara, K.; Fukumoto, Y.; Yamaguchi, N. Nuclear localization of Lyn tyrosine kinase mediated by inhibition of its kinase activity (2008), Exp. Cell Res., 314, 3392-3404.
[Tsuda 2008] Tsuda, M.; Tozaki-Saitoh, H.; Masuda, T.; Toyomitsu, E.; Tezuka, T.; Yamamoto, T.; Inoue, K. Lyn tyrosine kinase is required for P2X(4) receptor upregulation and neuropathic pain after peripheral nerve injury (2008), Glia, 56, 50-58.
[Lee 2009a] Lee, Y.G.; Chain, B.M.; Cho, J.Y. Distinct role of spleen tyrosine kinase in the early phosphorylation of inhibitor of kappaBalpha via activation of the phosphoinositide-3-kinase and Akt pathways (2009), Int. J. Biochem. Cell Biol., 41, 811-821.
[Agrawal 2008] Agrawal, R.; Carpino, N.; Tsygankov, A. TULA proteins regulate activity of the protein tyrosine kinase Syk (2008), J. Cell. Biochem., 104, 953-964.
[Amanchy 2008] Amanchy, R.; Zhong, J.; Molina, H.; Chaerkady, R.; Iwahori, A.; Kalume, D.E.; Gr?nborg, M.; Joore, J.; Cope, L.; Pandey, A. Identification of c-Src tyrosine kinase substrates using mass spectrometry and peptide microarrays (2008), J. Proteome Res., 7, 3900-3910.
[Jelacic 2008] Jelacic, T.M.; Thompson, D.; Hanson, C.; Cmarik, J.L.; Nishigaki, K.; Ruscetti, S. The tyrosine kinase sf-Stk and its downstream signals are required for maintenance of friend spleen focus-forming virus-induced fibroblast transformation (2008), J. Virol., 82, 419-427.
[Gianni 2008] Gianni, D.; Bohl, B.; Courtneidge, S.A.; Bokoch, G.M. The involvement of the tyrosine kinase c-Src in the regulation of reactive oxygen species generation mediated by NADPH oxidase-1 (2008), Mol. Biol. Cell, 19, 2984-2994.
[Tsuruno 2008] Tsuruno, S.; Kawaguchi, S.Y.; Hirano, T. Src-family protein tyrosine kinase negatively regulates cerebellar long-term depression (2008), Neurosci. Res., 61, 329-332.
[Lin 2008b] Lin, J.; Arlinghaus, R. Activated c-Abl tyrosine kinase in malignant solid tumors (2008), Oncogene, 27, 4385-4391.
[Sandilands 2008] Sandilands, E.; Frame, M.C. Endosomal trafficking of Src tyrosine kinase (2008), Trends Cell Biol., 18, 322-329.
[Jedidi 2009] Jedidi, A.; Marty, C.; Oligo, C.; Jeanson-Leh, L.; Ribeil, J.A.; Casadevall, N.; Galy, A.; Vainchenker, W.; Villeval, J.L. Selective reduction of JAK2V617F-dependent cell growth by siRNA/shRNA and its reversal by cytokines (2009), Blood, 114, 1842-1851.
[Wang 2009] Wang, Y.; Fiskus, W.; Chong, D.G.; Buckley, K.M.; Natarajan, K.; Rao, R.; Joshi, A.; Balusu, R.; Koul, S.; Chen, J.; Savoie, A.; Ustun, C.; Jillella, A.P.; Atadja, P.; Levine, R.L.; Bhalla, K.N. Cotreatment with panobinostat and JAK2 inhibitor TG101209 attenuates JAK2V617F levels and signaling and exerts synergistic cytotoxic effects against human myeloproliferative neoplastic cells (2009), Blood, 114, 5024-5033.
[Burger 2009] Burger, R.; Le Gouill, S.; Tai, Y.T.; Shringarpure, R.; Tassone, P.; Neri, P.; Podar, K.; Catley, L.; Hideshima, T.; Chauhan, D.; Caulder, E.; Neilan, C.L.; Vaddi, K.; Li, J.; Gramatzki, M.; Fridman, J.S.; Anderson, K.C. Janus kinase inhibitor INCB20 has antiproliferative and apoptotic effects on human myeloma cells in vitro and in vivo (2009), Mol. Cancer Ther., 8, 26-35.
[Li 2010a] Li, J.; Favata, M.; Kelley, J.A.; Caulder, E.; Thomas, B.; Wen, X.; Sparks, R.B.; Arvanitis, A.; Rogers, J.D.; Combs, A.P.; Vaddi, K.; Solomon, K.A.; Scherle, P.A.; Newton, R.; Fridman, J.S. INCB16562, a JAK1/2 selective inhibitor, is efficacious against multiple myeloma cells and reverses the protective effects of cytokine and stromal cell support (2010), Neoplasia, 12, 28-38.
[Monroe 2009] Monroe, R.K.; Halvorsen, S.W. Environmental toxicants inhibit neuronal Jak tyrosine kinase by mitochondrial disruption (2009), Neurotoxicology, 30, 589-598.
[Liang 2009] Liang, Y.; Jin, Y.; Li, Y. Expression of JAKs/STATs pathway molecules in rat model of rapid focal segmental glomerulosclerosis (2009), Pediatr. Nephrol., 24, 1661-1671.
[Kim 2013] Kim, E.J.; Monje, F.J.; Li, L.; Hoeger, H.; Pollak, D.D.; Lubec, G. Alzheimer's disease risk factor lymphocyte-specific protein tyrosine kinase regulates long-term synaptic strengthening, spatial learning and memory (2013), Cell. Mol. Life Sci., 70, 743-759.
[Kim 2011] Kim, N.H.; Park, K.S.; Cha, S.K.; Yoon, J.H.; Yeh, B.I.; Han, K.H.; Kong, I.D. Src family kinase potentiates the activity of nicotinic acetylcholine receptor in rat autonomic ganglion innervating urinary bladder (2011), Neurosci. Lett., 494, 190-195.
[Li 2010b] Li, L.; Zhou, Y.; Wang, C.; Zhao, Y.L.; Zhang, Z.G.; Fan, D.; Cui, X.B.; Wu, L.L. Src tyrosine kinase regulates angiotensin II-induced protein kinase Czeta activation and proliferation in vascular smooth muscle cells (2010), Peptides, 31, 1159-1164.
[Sancier 2011] Sancier, F.; Dumont, A.; Sirvent, A.; Paquay de Plater, L.; Edmonds, T.; David, G.; Jan, M.; de Montrion, C.; Coge, F.; Leonce, S.; Burbridge, M.; Bruno, A.; Boutin, J.A.; Lockhart, B.; Roche, S.; Cruzalegui, F. Specific oncogenic activity of the Src-family tyrosine kinase c-Yes in colon carcinoma cells (2011), PLoS ONE, 6, e17237.
[Toubiana 2015] Toubiana, J.; Rossi, A.L.; Belaidouni, N.; Grimaldi, D.; Pene, F.; Chafey, P.; Comba, B.; Camoin, L.; Bismuth, G.; Claessens, Y.E.; Mira, J.P.; Chiche, J.D. Src-family-tyrosine kinase Lyn is critical for TLR2-mediated NF-kappaB activation through the PI 3-kinase signaling pathway (2015), Innate Immun., 21, 685-697.
[Reuven 2015] Reuven, N.; Adler, J.; Porat, Z.; Polonio-Vallon, T.; Hofmann, T.G.; Shaul, Y. The tyrosine kinase c-Abl promotes homeodomain-interacting protein kinase 2 (HIPK2) accumulation and activation in response to DNA damage (2015), J. Biol. Chem., 290, 16478-16488.